Rhabdoviridae RNA-directed RNA polymerase L
KEGG ortholog K26275
Symbol: L
EC: 2.7.7.48, 3.6.1.-, 2.7.7.88, 2.1.1.375
